LRPAP1: pathway-derived functional interactions
Reactome functional interaction network. Organism: Homo sapiens.

- LRPAP1 inhibits (-) [inhibition] RELN, VLDLR.
- LRPAP1 is functionally linked, without direction, to [same complex, same reaction, shared input] LRP8.
- LRPAP1 is functionally linked, without direction, to [same complex, shared input] LRP2.
- LRPAP1 is functionally linked, without direction, to [shared input] SHH.